MNXR174079: UDP-N-acetyl-D-glucosamine:beta-D-mannosyl-glycoprotein 4-beta-N-acetyl-D-glucosaminyltransferase

Reaction: UDP + H(+) + NAc-glucosaminyl-b-D-mannosyl-R = UDP-N-acetyl-alpha-D-glucosamine + b-D-mannosyl-R
Mass and charge balanced.
Compounds:
- UDP (MNXM1102128; chebi:58223), C9H11N2O12P2, charge -3, SMILES O=C1C=CN([C@@H]2O[C@H](COP(=O)([O-])OP(=O)([O-])[O-])[C@@H](O)[C@H]2O)C(=O)N1
- H(+) (MNXM1; mnx:PROTON), H, charge 1, SMILES [H+]
- NAc-glucosaminyl-b-D-mannosyl-R (MNXM588015; seedM:cpd27643), C17H28N2O12*3, charge 1, SMILES [*][NH2+][C@H](C([*])=O)C([*])O[C@@H]1O[C@H](CO)[C@@H](O[C@H]2O[C@H](CO)[C@@H](O)[C@H](O)[C@H]2NC(C)=O)[C@H](O)[C@@H]1O
- UDP-N-acetyl-alpha-D-glucosamine (MNXM1104529; chebi:57705), C17H25N3O17P2, charge -2, SMILES CC(=O)N[C@H]1[C@@H](OP(=O)([O-])OP(=O)([O-])OC[C@H]2O[C@@H](N3C=CC(=O)NC3=O)[C@H](O)[C@@H]2O)O[C@H](CO)[C@@H](O)[C@@H]1O
- b-D-mannosyl-R (MNXM491699; seedM:cpd28377), C9H15NO7*3, charge 1, SMILES [*][NH2+][C@H](C([*])=O)C([*])O[C@@H]1O[C@H](CO)[C@@H](O)[C@H](O)[C@@H]1O
EC numbers: 2.4.1.144 (beta-1,4-mannosyl-glycoprotein 4-beta-N-acetylglucosaminyltransferase)

The same reaction in each source database:
- ModelSEED rxn17524 (UDP-N-acetyl-D-glucosamine:beta-D-mannosyl-glycoprotein 4-beta-N-acetyl-D-glucosaminyltransferase; 2.4.1.144-RXN.c; GnTIII; N-acetylglucosaminyltransferase III; N-glycosyl-oligosaccharide-glycoprotein N-acetylglucosaminyltransferase III; beta-1,4-mannosyl-glycoprotein 4-beta-N-acetylglucosaminyltransferase; beta-1,4-mannosyl-glycoprotein beta-1,4-N-acetylglucosaminyltransferase; uridine diphosphoacetylglucosamine-glycopeptide beta4-acetylglucosaminyltransferase III): UDP-N-acetylglucosamine + b-D-mannosyl-R = UDP + NAc-glucosaminyl-b-D-mannosyl-R
- ModelSEED rxn37924 (2.4.1.144-RXN.e; GnTIII; N-acetylglucosaminyltransferase III; N-glycosyl-oligosaccharide-glycoprotein N-acetylglucosaminyltransferase III; UDP-N-acetyl-D-glucosamine:beta-D-mannosyl-glycoprotein 4-beta-N-acetyl-D-glucosaminyltransferase; beta-1,4-mannosyl-glycoprotein 4-beta-N-acetylglucosaminyltransferase; beta-1,4-mannosyl-glycoprotein beta-1,4-N-acetylglucosaminyltransferase; uridine diphosphoacetylglucosamine-glycopeptide beta4-acetylglucosaminyltransferase III): UDP-N-acetylglucosamine + b-D-mannosyl-R = UDP + NAc-glucosaminyl-b-D-mannosyl-R
